alpha-Neu5Ac-(2->3)-beta-D-Glc-(1->3)-alpha-D-GlcNAc-PP-Und (cpd47227) in ModelSEED biochemistry

formula C80H129N2O25P2, charge -3, mass 1580.845; SMILES CC(=O)N[C@H]1[C@@H](OP(=O)([O-])OP(=O)([O-])OC/C=C(/C)CC/C=C(/C)CC/C=C(/C)CC/C=C(/C)CC/C=C(/C)CC/C=C(/C)CC/C=C(/C)CC/C=C(/C)CC/C=C(\C)CC/C=C(\C)CCC=C(C)C)O[C@H](CO)[C@@H](O)[C@@H]1O[C@@H]1O[C@H](CO)[C@@H](O)[C@H](O[C@]2(C(=O)[O-])C[C@H](O)[C@@H](NC(C)=O)[C@H]([C@H](O)[C@H](O)CO)O2)[C@H]1O; InChIKey HFKRYYSKLDIQPY-ARONRXPDSA-K

Synonyms: alpha-N-acetyl-neuraminyl-(2->3)-beta-D-glucopyranosyl-(1->3)-N-acetyl-alpha-D-glucosaminyl-diphospho-ditrans,octacis-undecaprenol

MetaCyc CPD-24062

Formed in:
- CMP-N-acetylneuraminate + beta-D-Glc-(1->3)-alpha-D-GlcNAc-diphospho-ditrans,octacis-undecaprenol <=> CMP + H+ + alpha-Neu5Ac-(2->3)-beta-D-Glc-(1->3)-alpha-D-GlcNAc-PP-Und (rxn58901)
Consumed in:
- UDP-D-galactopyranose + alpha-Neu5Ac-(2->3)-beta-D-Glc-(1->3)-alpha-D-GlcNAc-PP-Und <=> UDP + H+ + alpha-Neu5Ac-(2->3)-[alpha-D-Gal-(1->2)]-beta-D-Glc-(1->3)-alpha-D-GlcNAc-PP-Und (rxn60021)